Type: protein
Organism: Homo sapiens

Targets:
- [this protein] up-regulates Neurogenesis (phenotype) (indirect). PMID 19195802
- [this protein] up-regulates Osteoblast_differentiation (phenotype) (indirect). PMID 12000792
- [this protein] down-regulates the activity of MSX1 by binding. PMID 9111364
- [this protein] down-regulates the activity of MSX2 by binding. PMID 9111364
- [this protein] up-regulates the quantity of MYC by transcriptional regulation. PMID 19497851
- [this protein] increases the expression of RUNX2 by transcriptional regulation (indirect). PMID 22298955, PMID 17335796
- [this protein] up-regulates the quantity of SPP1 by transcriptional regulation. PMID 17335796

Regulator: DLX5
Identifier: P56178
Protein name: Homeobox protein DLX-5